Pathway figure: Proposed model of C4 cycle in brown alga Ishige okamurae
Paper: Biochemical characterization of phosphoenolpyruvate carboxykinases from multiple species of brown algae. Jian‐qiang Jin, et al. J Phycol. 2025 Aug 13;61(5). PMC12547629, F7

Caption: Proposed model of C4 cycle in brown alga Ishige okamurae. The proposed C4 pathway in brown algae based on this study and previous findings. In this pathway, PEPCK was proposed to replace the role of PEPC and be responsible for both fixation (in cytoplasm) and release of CO2 (in mitochondrion). Metabolite abbreviations: Ala, alanine; Asp, aspartate; Mal, malate; OAA, oxaloacetate; PEP, phosphoenolpyruvate; Pyr, pyruvate. Enzymes: AlaAT, alanine aminotransferase; AspAT, aspartate aminotransferase; CA, carbonic anhydrase; MDH, malate dehydrogenase; ME, malic enzyme; PEPCK, PEP carboxykinase; PPDK, pyruvate orthophosphate dikinase; RuBisCO, ribulose‐1,5‐bisphosphate carboxylase/oxygenase
